MNXR136861: acyl-coa dehydrogenase (c16:1(c7))

Reaction: cis-hexadec-7-enoyl-coa (MNXM1101257) + FAD (MNXM1364149) = FADH2 (MNXM1105762) + trans,cis-hexadec-2,7-enoyl-coa (MNXM13053)
Not balanced or not checked.
Compounds:
- cis-hexadec-7-enoyl-coa (MNXM1101257; seedM:cpd16627)
- FAD (MNXM1364149; chebi:57692), C27H33N9O15P2, charge 0, SMILES CC1=CC2=C(C=C1C)N(C[C@H](O)[C@H](O)[C@H](O)COP(=O)(O)OP(=O)(O)OC[C@H]1O[C@@H](N3C=NC4=C3N=CN=C4N)[C@H](O)[C@@H]1O)C1=NC(=O)NC(=O)C1=N2
- FADH2 (MNXM1105762; chebi:58307), C27H33N9O15P2, charge -2, SMILES CC1=CC2=C(C=C1C)N(C[C@H](O)[C@H](O)[C@H](O)COP(=O)([O-])OP(=O)([O-])OC[C@H]1O[C@@H](N3C=NC4=C3N=CN=C4N)[C@H](O)[C@@H]1O)C1=C(N2)C(=O)NC(=O)N1
- trans,cis-hexadec-2,7-enoyl-coa (MNXM13053; seedM:cpd16620)

The same reaction in each source database:
- ModelSEED rxn12275 (acyl-coa dehydrogenase (c16:1(c7)); C16:1(C7)-COA-DEHYDROGENASE-RXN): FAD + cis-hexadec-7-enoyl-coa = FADH2 + trans,cis-hexadec-2,7-enoyl-coa
